EC 2.3.1.114: 3,4-dichloroaniline N-malonyltransferase (BRENDA)
Reaction: malonyl-CoA + 3,4-dichloroaniline = CoA + N-(3,4-dichlorophenyl)-malonamate
Class: Transferases > Acyltransferases > Transferring groups other than aminoacyl groups
Synonyms: DCA-N-MT

Protein:
- Glycine max, no activity in Triticum aestivum, Arabidopsis thaliana [Sandermann 1991, Schmidt 1995, Lao 2003]
- peanut; Arachis hypogaea ssp. fastigiata [Matern 1984]

Natural substrates and products:
- malonyl-CoA + 3,4-dichloroaniline -> CoA + N-(3,4-dichlorophenyl)-malonamate (enzyme is involved in detoxification of 3,4-dichloroaniline); Glycine max, Arabidopsis thaliana [Lao 2003]

Substrates and products:
- malonyl-CoA + 2,3,4,5-tetrachloroaniline -> CoA + N-(2,3,4,5-tetrachlorophenyl)-malonamate (29% of activity with 3,4-dichloroaniline); Glycine max [Sandermann 1991]
- malonyl-CoA + 2,3,4-trichloroaniline -> CoA + N-(2,3,4-trichlorophenyl)-malonamate (50% of activity with 3,4-dichloroaniline); Glycine max [Sandermann 1991]
- malonyl-CoA + 2,4,5-trichloroaniline -> CoA + N-(2,4,5-trichlorophenyl)-malonamate (22% of activity with 3,4-dichloroaniline); Glycine max [Sandermann 1991]
- malonyl-CoA + 2,4-dichloroaniline -> CoA + N-(2,4-dichlorophenyl)-malonamate (53% of activity with 3,4-dichloroaniline); Glycine max [Sandermann 1991]
- malonyl-CoA + 2,5-dichloroaniline -> CoA + N-(2,5-dichlorophenyl)-malonamate (53% of activity with 3,4-dichloroaniline); Glycine max [Sandermann 1991]
- malonyl-CoA + 2-chloroaniline -> CoA + N-(2-chlorophenyl)-malonamate (61% of activity with 3,4-dichloroaniline); Glycine max [Sandermann 1991]
- malonyl-CoA + 3,4,5-trichloroaniline -> CoA + N-(3,4,5-trichloro-phenyl)-malonamate (30% of activity with 3,4-dichloroaniline); Glycine max [Sandermann 1991]
- malonyl-CoA + 3,4,5-trichloroaniline -> CoA + N-(3,4,5-trichlorophenyl)-malonamate (72% of activity with 3,4-dichloroaniline); Glycine max [Sandermann 1991]
- malonyl-CoA + 3,4-dichloroaniline -> CoA + N-(3,4-dichlorophenyl)-malonamate; Arachis hypogaea ssp. fastigiata, Glycine max, Arabidopsis thaliana [Matern 1984, Schmidt 1995, Lao 2003]
- malonyl-CoA + 3,4-dichloroaniline -> CoA + N-(3,4-dichlorophenyl)-malonamate (preferred substrate); Glycine max [Sandermann 1991]
- malonyl-CoA + 3,5-dichloroaniline -> CoA + N-(3,5-dichlorophenyl)-malonamate (48% of activity with 3,4-dichloroaniline); Glycine max [Sandermann 1991]
- malonyl-CoA + 3-chloroaniline -> CoA + N-(3-chlorophenyl)-malonamate (67% of activity with 3,4-dichloroaniline); Glycine max [Sandermann 1991]
- malonyl-CoA + 4-aminophenol -> CoA + N-(phenyl)-malonamate (20% of activity with 3,4-dichloroaniline); Glycine max [Sandermann 1991]
- malonyl-CoA + 4-bromoaniline -> CoA + N-(4-bromophenyl)-malonamate (75% of activity with 3,4-dichloroaniline); Glycine max [Sandermann 1991]
- malonyl-CoA + 4-chloroaniline -> CoA + N-(4-chlorophenyl)-malonamate (87% of activity with 3,4-dichloroaniline); Glycine max [Sandermann 1991]
- malonyl-CoA + 4-nitroaniline -> CoA + N-(4-nitrophenyl)-malonamate (43% of activity with 3,4-dichloroaniline); Glycine max [Sandermann 1991]
- malonyl-CoA + 7-amino-4-methylcoumarin -> N-(4-methylcoumaryl)-7-malonamate (70% of activity with 3,4-dichloroaniline); Glycine max [Sandermann 1991]

Inhibitors (-):
- 4-chloromercuribenzoate (0.1 mM, complete inhibition, activity can be restored by incubation with 2 mM dithiothreitol for 30 min at 0°C); Glycine max [Sandermann 1991]

KM:
- 0.023 mM for 3,4-dichloroaniline (pH 6.5, 35°C); Glycine max, Arabidopsis thaliana [Lao 2003]
- 0.1 mM for 3,4-dichloroaniline; Glycine max [Sandermann 1991]

Specific activity:
- 0.143 µmol/min/mg; Glycine max [Sandermann 1991]

Source tissue:
- hypocotyl (of young seedlings); Arachis hypogaea ssp. fastigiata [Matern 1984]
- leaf; Arachis hypogaea ssp. fastigiata [Matern 1984]
- root; Glycine max, Arabidopsis thaliana [Lao 2003]
- seedling; Arachis hypogaea ssp. fastigiata [Matern 1984]

Subunits:
- monomer (1 * 47000, SDS-PAGE); Glycine max [Sandermann 1991]

Molecular weight:
- 45000 Da (gel filtration); Arachis hypogaea ssp. fastigiata [Matern 1984]
- 47000 Da (1 * 47000, SDS-PAGE); Glycine max [Sandermann 1991]
- 48000 Da (gel filtration); Glycine max [Sandermann 1991]

pH optimum:
- 6.3-7.2; Glycine max [Sandermann 1991]

Purification:
- ammonium sulfate, DEAE-cellulose, Blue Sepharose, Acrylex P-100, Matrix gel green; Arachis hypogaea ssp. fastigiata [Matern 1984]
- ammonium sulfate, ion-exchange, Sephadex G-100, hydrophobic interaction, gel filtration; Glycine max [Sandermann 1991]

Names used:
- DCA-N-MT; Glycine max, Arabidopsis thaliana [Lao 2003]

References:
[Matern 1984] Matern, U.; Feser, C.; Heller, W. N-Malonyltransferases from peanut (1984), Arch. Biochem. Biophys., 235, 218-227.
[Sandermann 1991] Sandermann, Jr.H.; Schmitt, r.; Eckey, H.; Bauknecht, T. Plant biochemistry of xenobiotics: isolation and properties of soybean O- and N-glucosyl and O- and N-malonyltransferases for chlorinated phenols and anilines (1991), Arch. Biochem. Biophys., 287, 341-350.
[Schmidt 1995] Schmidt, B.; Rivero, C.; Thiede, B. 3,4-Dichloroaniline N-glucosyl- and N-malonyltransferase activities in cell cultures and plants of soybean and wheat (1995), Phytochemistry, 39, 81-84.
[Lao 2003] Lao, S.H.; Loutre, C.; Brazier, M.; Coleman, J.O.D.; Cole, D.J.; Edwards, R.; Theodoulou, F.L. 3,4-Dichloroaniline is detoxified and exported via different pathways in Arabidopsis and soybean (2003), Phytochemistry, 63, 653-661.